Akain1 (MGI:MGI:2444600)
GO-CAM causal activity model. Organism: Mus musculus.

Annotated activities:
- Akain1 acts causally upstream of or within negative regulation of protein-containing complex assembly [direct assay: PMID 25653177]
- Akain1 has protein kinase A binding [direct assay: PMID 25653177]
Other statements:
- Akain1 (located in cytosol) [direct assay: PMID 25653177]